AEBP2: innate immunity interactions
Curated in InnateDB. Organism: Homo sapiens.

EZH2 interacts with AEBP2 (physical association). anti bait coimmunoprecipitation, epithelial cell, prostate gland, PMID 24457600; affinity chromatography technology, PMID 24457600